SWI/SNF-related matrix-associated actin-dependent regulator of chromatin subfamily E member 1
KEGG ortholog K11651
Symbol: SMARCE1

[Pathways]
- ATP-dependent chromatin remodeling (map03082)
- Thermogenesis (map04714)
- Hepatocellular carcinoma (map05225)

[Diseases]
- Coffin-Siris syndrome (H01403)
- Meningioma (H01556)

[Functional classification]
- KEGG Orthology (KO) > Brite Hierarchies > Protein families: genetic information processing > Transcription machinery
- KEGG Orthology (KO) > Brite Hierarchies > Protein families: genetic information processing > Chromosome and associated proteins
- Transcription machinery > Eukaryotic type > RNA polymerase II system > Coactivators > BAF/PBAF complex
- Chromosome and associated proteins > Eukaryotic type > Chromatin remodeling factors > BAF complex
- Chromosome and associated proteins > Eukaryotic type > Chromatin remodeling factors > PBAF complex

[Genes in model organisms]
- Homo sapiens (human): SMARCE1
- Mus musculus (house mouse): Smarce1
- Drosophila melanogaster (fruit fly): Bap111
- Caenorhabditis elegans (nematode): swsn-3
- Rattus norvegicus (rat): Smarce1
- Danio rerio (zebrafish): smarce1

[References]
- Chi TH et al. Reciprocal regulation of CD4/CD8 expression by SWI/SNF-like BAF complexes. Nature 418:195-9 (2002) doi:10.1038/nature00876
- Wang W et al. Architectural DNA binding by a high-mobility-group/kinesin-like subunit in mammalian SWI/SNF-related complexes. Proc Natl Acad Sci U S A 95:492-8 (1998) PMID:9435219
